Organism: Homo sapiens

Regulation collected from pathway and interaction resources:
1. NPY (Pro-neuropeptide Y) acts on [this gene product] [CellChatDB, Cellinker; PMID 17240481]
2. Signalling regulators without a cited paper, each acts on [this gene product]: PPY, PYY [CellChatDB]

Intercellular roles and location: cell surface, extracellular, plasma membrane, plasma membrane transmembrane, receptor, transmembrane
NetPath pathways: Ghrelin

Target: GPR83
Identifier: Q9NYM4
Protein name: G protein-coupled receptor 83